MNXR156797: Exchange of GlyLysCys

Reaction: Glycyl-Lysyl-Cysteine [side 1] = Glycyl-Lysyl-Cysteine [side 2]
Mass and charge balanced. Transport between compartments.
Compounds:
- Glycyl-Lysyl-Cysteine (MNXM744725; biggM:glylyscys), C11H23N4O4S, charge 1, SMILES NCC(=O)N[C@@H](CCCC[NH3+])C(=O)N[C@H](CS)C(=O)O

The same reaction in each source database:
- BiGG EX_glylyscys_e (Exchange of GlyLysCys): Glycyl-Lysyl-Cysteine [model boundary] = Glycyl-Lysyl-Cysteine [extracellular]
